References for The Conotoxin-Teretoxin (C-T) Family (TC 8.B.37)
============================================================

Robinson, S.D. and R.S. Norton. (2014). Conotoxin gene superfamilies. Mar Drugs 12: 6058-6101.